MNXR182254: sucrose-UDP glucosyltransferase

Reaction: GDP + sucrose + H(+) = beta-D-fructose + GDP-alpha-D-glucose
Mass and charge balanced.
Compounds:
- GDP (MNXM1103285; chebi:58189), C10H12N5O11P2, charge -3, SMILES NC1=NC2=C(N=CN2[C@@H]2O[C@H](COP(=O)([O-])OP(=O)([O-])[O-])[C@@H](O)[C@H]2O)C(=O)N1
- sucrose (MNXM1104180; chebi:17992), C12H22O11, charge 0, SMILES OC[C@H]1O[C@@](CO)(O[C@H]2O[C@H](CO)[C@@H](O)[C@H](O)[C@H]2O)[C@@H](O)[C@@H]1O
- H(+) (MNXM1; mnx:PROTON), H, charge 1, SMILES [H+]
- beta-D-fructose (MNXM1364098; chebi:28645), C6H12O6, charge 0, SMILES OC[C@H]1O[C@](O)(CO)[C@@H](O)[C@@H]1O
- GDP-alpha-D-glucose (MNXM731345; chebi:62230), C16H23N5O16P2, charge -2, SMILES NC1=NC2=C(N=CN2[C@@H]2O[C@H](COP(=O)([O-])OP(=O)([O-])O[C@H]3O[C@H](CO)[C@@H](O)[C@H](O)[C@H]3O)[C@@H](O)[C@H]2O)C(=O)N1
EC numbers: 2.4.1.13 (sucrose synthase)

The same reaction in each source database:
- ModelSEED rxn37267 (sucrose-UDP glucosyltransferase; NDP-glucose:D-fructose 2-alpha-D-glucosyltransferase; RXN-6222.c.metaexp.BETA-D-FRUCTOSE_GDP_GDP-D-GLUCOSE; UDPglucose-fructose glucosyltransferase; sucrose synthase; sucrose synthetase; sucrose-uridine diphosphate glucosyltransferase; uridine diphosphoglucose-fructose glucosyltransferase): GDP-glucose + beta-D-Fructose = GDP + Sucrose
- ModelSEED rxn37782 (RXN-6222.d.araexp.BETA-D-FRUCTOSE_GDP_GDP-D-GLUCOSE; NDP-glucose:D-fructose 2-alpha-D-glucosyltransferase; UDPglucose-fructose glucosyltransferase; sucrose synthase; sucrose synthetase; sucrose-UDP glucosyltransferase; sucrose-uridine diphosphate glucosyltransferase; uridine diphosphoglucose-fructose glucosyltransferase): GDP-glucose + beta-D-Fructose = GDP + Sucrose
